Organism: Arabidopsis thaliana
Source: PlantGSEA

Genes (191):
PSBQ-2 AT1G13930 OBP1 XYL1 LHCB5 GER3 AT2G07698 PSAD-2 AT5G08690 CPN60B BGAL15 LOS2 NDPK2 TUA2 SAC52 LHCA3 RPL12-A HSC70-1 GAPB CAD1 LHCB4.1 GRF3 GSTU20 SHM4 TMT1
BGAL9 RBCS1B LHCA4 ACP4 PSAD-1 AT5G15200 PRXQ BGAL10 UBQ8 GLU1 AT1G56190 UBQ10 LHCB2.1 OASA1 XCT BGAL16 RABE1b PSBO2 PSAF AT1G07940 CAT2 RPE KELP AT5G08670 FBA2
BIP2 APE2 AT2G27720 AT3G60750 BGAL8 AT5G04885 FBA1 TUA5 TUA3 AT2G17360 TCTP YUC1 AT1G09590 PSAE-2 AT1G57860 GSTF9 PMDH2 GOX1 BGAL4 ATPD PSAN TGG1 PGK1 RR14 PRK
YUC4 SBPASE GAPA-2 AT1G07930 AT3G62710 CPN20 LOX2 CSD2 NDPK1 RR1 RPS1 SMT3 LHB1B2 LHCB2.2 TUA6 MS2 XGD1 GRP7 ATPC1 AT3G11630 PPC2 AT1G09690 PSI-P DRT112 ARR11
AT1G11860 LHCB2.3 HUB1 AT5G58420 CA1 RPL12-C AGL31 TRX-M4 BGAL2 PETC RR12 CRB CPN60A LHCA1 FNR2 CCR1 RR18 GOX2 RBP31 AT5G20290 SAMC1 RR2 MUM2 NPQ4 GAPA
PSBO1 SHM1 ATMS1 GAPC2 BGAL12 ACS1 PSAL BBC1 RCA RPS17 FNR1 CAB1 BGAL17 CP29 CER3 FXG1 AT5G20940 AT1G57660 LHCB3 FBA8 AT5G60390 HOG1 PDE334 AT2G16730 GRF1
TUB7 RBCS3B LHCB4.2 AT5G19510 RR10 PSBQA ROC4 TUA4 cpHsc70-2 AT3G11510 AT2G37220 BIP1 BGAL1 SMT2 AT1G07920 CAB3 AT3G52960 AT4G01150 GAPC1 CAB2 HUB2 GS2 LHCB6 AT5G08680 EMB3119
AT5G07090 CLPC1 FBA5 HSP70 CA2 PSBR RBCS1A LOS1 OEP6 cpHsc70-1 AT5G20950 RBCS2B PSAG PRPL11 GGT1 PSBP-1

Set: JUVENILE_VASCULAR_LEAF
PO:0006339 juvenile vascular leaf
Collection: other
